Caption: Pathway of vitamin D metabolism and its biological effects: Vitamin D3 is synthesized in the skin from 7-dehydrocholesterol under UVB exposure or obtained through dietary intake as Vitamin D2. Both undergo metabolic conversion in the body, primarily through the liver and kidneys, where they are transformed from their prohormone forms into active hormones via hydroxylation. In the liver, it is converted to 25-OH-D3 (calcidiol) by 25-hydroxylase, then further metabolized in the kidney by 1α-hydroxylase to its active form, 1,25-(OH)2D3 (calcitriol). Calcitriol exerts endocrine effects via the kidney and paracrine effects on the immune system. Calcitriol acts through genomic (VDR) and non-genomic pathways at target cells
Paper: Vitamin D – a forgotten preventive agent against caries? A narrative review. Julia Grundmann, et al. Clin Oral Investig. 2025 Dec 1;29(12). PMC12669345, F1
Pathway figure: Vitamin D metabolism and its biological effects: Vitamin D3 is synthesized in the skin from 7-dehydrocholesterol under UVB exposure or obtained through dietary intake as Vitamin D2
